An enzyme

[Reaction]
* 5,10-methylenetetrahydrofolate + H2O + deoxycytidylate = tetrahydrofolate + 5-hydroxymethyldeoxycytidylate

[Reactions in KEGG]
* 5,10-Methylenetetrahydrofolate + H2O + dCMP <=> Tetrahydrofolate + 5-Hydroxymethyldeoxycytidylate (R01669)

[Substrates]
* 5,10-methylenetetrahydrofolate; H2O; deoxycytidylate

[Products]
* tetrahydrofolate; 5-hydroxymethyldeoxycytidylate

[Pathways]
* Pyrimidine metabolism (map00240)
* One carbon pool by folate (map00670)
* Metabolic pathways (map01100)

The enzyme described above: deoxycytidylate 5-hydroxymethyltransferase
EC 2.1.2.8
Class: Transferases > Transferring one-carbon groups > Hydroxymethyl-, formyl- and related transferases
Systematic name: 5,10-methylenetetrahydrofolate:deoxycytidylate 5-hydroxymethyltransferase
Also called: dCMP hydroxymethylase; d-cytidine 5'-monophosphate hydroxymethylase; deoxyCMP hydroxymethylase; deoxycytidylate hydroxymethylase; deoxycytidylic hydroxymethylase

[Orthologs]
* Straboviridae dCMP hydroxymethylase (gp42, K19796)

[History]
* EC 2.1.2.8 created 1972

[References]
* MATHEWS CK et al. VIRUS-INDUCED ACQUISITION OF METABOLIC FUNCTION. VII. BIOSYNTHESIS DE NOVO OF DEOXYCYTIDYLATE HYDROXYMETHYLASE. J Biol Chem 239:2957-63 (1964) PMID:14217882
